Relations of Homo sapiens F2R in Comparative Toxicogenomics Database, through Pathway Commons
This database curates links between chemicals and genes. Its gene-to-gene pairs are inferred by rule, often only because both genes are linked to the same chemical, so the cited papers may not show a direct effect.

F2R catalyses a step that precedes the step catalysed by AGT [PMID 22207716, 28235592]; AKR1C2 [PMID 11158055, 22207716]; AKR1C3 [PMID 19010312, 20036328, 22207716, 25463305]; AKR1C4 [PMID 11158055, 22207716]; AKR1D1 [PMID 18624455, 22207716]; CGA [PMID 18401014, 19228890, 19603415, 20610540, 22207716, 25016925 and 3 more]; CXCL8 [PMID 15780010, 22207716]; FSHB [PMID 15967414, 16837613, 17954979, 19228890, 20660033, 22207716 and 2 more]; INHBA [PMID 20660033, 22207716]; LHB [PMID 15525572, 15967414, 16303614, 16522735, 17379658, 17760987 and 8 more]; SRD5A1 [PMID 22207716, 23183084, 25463305]; TGFB1 [PMID 18635743, 22207716].
F2R changes the state of ABCG5 [PMID 17055487, 22207716]; ABCG8 [PMID 17055487, 22207716]; AHR [PMID 10478797, 22207716]; AR [PMID 12676605, 17021048, 17804755, 20438827, 22207716]; BID [PMID 22207716, 22615136, 23482746]; CASP3 [PMID 22207716, 23482746]; CDK2 [PMID 18850315, 22207716]; CDKN1A [PMID 18850315, 22207716]; CDKN1B [PMID 18850315, 22207716]; CHRNA4 [PMID 11517245, 22207716]; CHRNB2 [PMID 11517245, 22207716]; CRH [PMID 20702571, 22207716]; CRHR1 [PMID 20702571, 22207716]; CYP17A1 [PMID 14522586, 22207716]; CYP2C9 [PMID 21768169, 22207716]; EDN1 [PMID 21795739, 22207716]; ESR2 [PMID 19913605, 22207716]; FOXO1 [PMID 21768169, 22207716]; G6PC1 [PMID 21768169, 22207716]; GH1 [PMID 15772906, 22207716]; GNRH1 [PMID 10566683, 22207716]; HNF4A [PMID 21768169, 22207716]; HSD17B10 [PMID 22207716, 25526675]; IGF1 [PMID 15809018, 22207716]; IGFBP1 [PMID 20085912, 22207716, 26604029].
F2R changes the state of IGFBP2 [PMID 15809018, 22207716]; IGFBP3 [PMID 15809018, 22207716]; IL11 [PMID 20074812, 22207716]; IL12A [PMID 20130130, 22207716]; IL12B [PMID 20130130, 22207716]; IL6 [PMID 16134523, 17000234, 22207716, 22546503]; INHBA [PMID 17636213, 22207716]; LEP [PMID 16048798, 22207716]; MMP3 [PMID 16009159, 22207716]; MMP7 [PMID 16009159, 22207716]; NCOA1 [PMID 21768169, 22207716]; NR1I2 [PMID 14613717, 16054614, 21291553, 22207716]; NR1I3 [PMID 21768169, 22207716]; NR3C1 [PMID 16507850, 17509631, 18060946, 22207716]; ORM1 [PMID 8946472, 16901474, 22207716]; ORM2 [PMID 8946472, 22207716]; PCK1 [PMID 21768169, 22207716]; PGR [PMID 1544902, 4375319, 7414049, 14579009, 14667981, 15189034 and 9 more]; PRL [PMID 20074812, 22207716, 26604029, 32004626]; PTK2 [PMID 21933904, 22207716, 23482746]; SHBG [PMID 22207716, 25349334]; TGFB1 [PMID 16403803, 22207716]; VEGFA [PMID 16888808, 22207716].
F2R controls production of progesterone [PMID 22207716].
F2R has its expression controlled by ESR1 [PMID 14699072]; TNF [PMID 30096344].
F2R has its state changed by F2 [PMID 1310695, 1313429, 1328213, 1652467, 1654318, 1672265 and 11 more].
F2R is affected by 2,2',4,4'-Tetrabromodiphenyl ether [PMID 19095052]; 2,3,7,8-tetrachlorodibenzodioxine [PMID 12377990, 19770486, 23152189, 28922406, 33387578]; 4-hydroxynon-2-enal [PMID 12419474]; 5-aza-2'-deoxycytidine [PMID 16367923]; Arsenic [PMID 18414638, 32525701]; Arsenic Trioxide [PMID 22535156]; Copper [PMID 20971185, 30911355]; Glucose [PMID 31655124]; Lactic Acid [PMID 30851411]; Licochalcone B [PMID 33647349]; N(alpha)-methyl-L-tryptophan [PMID 31054353]; Niacin [PMID 20539903]; Nicotinic acid [PMID 20539903]; PhIP [PMID 20816883]; Resveratrol [PMID 23452621, 23557933]; S-(1,2-dichlorovinyl)-L-cysteine [PMID 33725128, 35811015]; Selenium [PMID 19244175]; Thrombin; Vitamin E [PMID 19244175]; acetylsalicylic acid [PMID 15140583, 15381054]; aflatoxin B1 [PMID 22100608, 33354967]; avobenzone [PMID 31016361]; benzo[a]pyrene [PMID 20106945, 21632981, 22316170, 26943738, 27901495, 32234424]; bivalirudin [PMID 19124943]; butanal [PMID 26079696].
F2R is affected by cadmium dichloride [PMID 25993096, 26472689]; cadmium sulfate [PMID 18654764]; chelator [PMID 30911355]; chloropicrin [PMID 26352163]; cobalt dichloride [PMID 18654764, 19320972]; copper(II) sulfate [PMID 19549813]; coumestrol [PMID 19167446]; curcumin [PMID 23452621]; cyclosporin A [PMID 19770486, 20106945, 27989131]; dexamethasone [PMID 11733402]; diallyl trisulfide [PMID 34995734]; dioxygen [PMID 22535156, 23452621]; doxorubicin [PMID 29803840, 37062353]; ethyl methanesulfonate [PMID 23649840]; formaldehyde [PMID 23649840]; fulvestrant [PMID 12154049]; genistein [PMID 23452621]; heparin [PMID 19468011]; hydrogen peroxide [PMID 12419474, 20044591]; hydroquinone [PMID 31256213]; lead(II) chloride [PMID 18654764]; lenalidomide [PMID 15618473]; lipopolysaccharide [PMID 35811015]; medroxyprogesterone acetate [PMID 11733402]; methylparaben [PMID 31745603].
F2R is affected by perfluorononanoic acid [PMID 32588087]; propanal [PMID 26079696]; quercetin [PMID 21632981]; quinoline; raloxifene hydrochloride [PMID 12154049]; rebaudioside A [PMID 31655124]; silver molecular entity [PMID 29703973, 30096344]; sodium arsenite [PMID 12760830]; steviol [PMID 31655124]; stevioside [PMID 31655124]; sunitinib [PMID 31533062]; tamoxifen [PMID 14699072]; thalidomide [PMID 15618473]; trichostatin A [PMID 24935251]; tunicamycin [PMID 22378314]; valproic acid [PMID 24935251, 25979313, 27188386].
F2R is in a complex with F2RL3.